Organism: Desulfovibrionales
Source: RegPrecise 3
Regulator type: Transcription factor
Regulation mode: repressor
Genomes: Desulfovibrio vulgaris str. Miyazaki F (3 genes); Desulfovibrio desulfuricans subsp. desulfuricans str. ATCC 27774 (2 genes)
Most common sites: CAGTACAACAAGCATTGGCGTG, CAGTTCAACATTCGTTGTATTA, CAATTCAATATAAGTTGAAATA, CAAGGCAACATTAGTTGAATAG

Regulated gene orthologs, most conserved first:
- arsR3 (putative transcriptional regulator, ArsR family): 2 of 2 genomes (DvMF_2392, Ddes_1925)
- arsD (Arsenical resistance operon trans-acting repressor ArsD): 1 of 2 genomes (DvMF_2391)
- arsA (arsenite-activated ATPase ArsA): 1 of 2 genomes (DvMF_2390)
- arsM (Arsenite methyltransferase): 1 of 2 genomes (Ddes_1926)

Regulog: ArsR3 - Desulfovibrionales
Biological process: Arsenic resistance
Regulator family: ArsR
